Triacylglycerol (16:0/18:1(9Z)/18:0) (cpd30570) in ModelSEED biochemistry

Formed in:
- octadecanoyl-CoA + 1,2-Diacyl-sn-glycerol (1-hexadecanoyl,2-(9Z)-octadecenoyl, 16:0/18:1(9Z)) <=> CoA + Triacylglycerol (16:0/18:1(9Z)/18:0) (rxn34806)
Consumed in:
- H2O + Triacylglycerol (16:0/18:1(9Z)/18:0) <=> H+ + ocdca + 1,2-Diacyl-sn-glycerol (1-hexadecanoyl,2-(9Z)-octadecenoyl, 16:0/18:1(9Z)) (rxn35100)